MNXR132906: unspecific monooxygenase

Reaction: H(+) (MNXM1) + 7-ethoxycoumarin (MNXM39099) + O2 (MNXM735438) + NADPH (MNXM738702) = umbelliferone (MNXM2293) + NADP(+) (MNXM5) + acetaldehyde (MNXM75) + H2O (WATER)
Mass and charge balanced.
Compounds:
- H(+) (MNXM1; mnx:PROTON), H, charge 1, SMILES [H+]
- 7-ethoxycoumarin (MNXM39099; chebi:28184), C11H10O3, charge 0, SMILES CCOC1=CC2=C(C=CC(=O)O2)C=C1
- O2 (MNXM735438; chebi:15379), O2, charge 0, SMILES O=O
- NADPH (MNXM738702; chebi:57783), C21H26N7O17P3, charge -4, SMILES NC(=O)C1=CN([C@@H]2O[C@H](COP(=O)([O-])OP(=O)([O-])OC[C@H]3O[C@@H](N4C=NC5=C4N=CN=C5N)[C@H](OP(=O)([O-])[O-])[C@@H]3O)[C@@H](O)[C@H]2O)C=CC1
- umbelliferone (MNXM2293; chebi:27510), C9H6O3, charge 0, SMILES O=C1C=CC2=CC=C(O)C=C2O1
- NADP(+) (MNXM5; chebi:58349), C21H25N7O17P3, charge -3, SMILES NC(=O)C1=CC=C[N+]([C@@H]2O[C@H](COP(=O)([O-])OP(=O)([O-])OC[C@H]3O[C@@H](N4C=NC5=C4N=CN=C5N)[C@H](OP(=O)([O-])[O-])[C@@H]3O)[C@@H](O)[C@H]2O)=C1
- acetaldehyde (MNXM75; chebi:15343), C2H4O, charge 0, SMILES CC=O
- H2O (WATER; mnx:WATER), H2O, charge 0, SMILES [H]O[H]
EC numbers: 1.14.14.1 (unspecific monooxygenase)

The same reaction in each source database:
- SABIO-RK 6726: H+ + NADPH + O2 + 7-Ethoxycoumarin = H2O + NADP+ + Acetaldehyde + Umbelliferone
